Magnesium Chloride
Homo sapiens, Comparative Toxicogenomics Database, MeSH D015636

Magnesium Chloride results in increased activity of protein:
- KLK8 (PMID 16800733)
- NUDT9 (PMID 16860484)

Interactions in context:
- Magnesium Chloride promotes the reaction [Tetradecanoylphorbol Acetate results in increased phosphorylation of CD28 protein] (PMID 8662792)
- [Magnesium Chloride co-treated with EGF protein] results in increased activity of EGFR protein (PMID 2354210)
- Magnesium Chloride promotes the reaction [ITIH1 protein binds to TNFAIP6 protein] (PMID 16768462)
- Magnesium Chloride promotes the reaction [ITIH2 protein binds to TNFAIP6 protein] (PMID 16768462)
- Magnesium Chloride affects the reaction [zinc chloride results in decreased activity of KIF5A protein] (PMID 28122263)
- Dithiothreitol inhibits the reaction [Hydrogen Peroxide inhibits the reaction [Magnesium Chloride results in increased activity of NUDT9 protein]] (PMID 16860484)
- Fluorides inhibits the reaction [Magnesium Chloride results in increased activity of NUDT9 protein] (PMID 16860484)
- Hydrogen Peroxide inhibits the reaction [Magnesium Chloride results in increased activity of NUDT9 protein] (PMID 16860484)
- Magnesium Chloride affects the reaction [Nickel binds to SERPINE1 protein] (PMID 21280128)

Effects on cell and tissue processes:
- [Magnesium Chloride results in increased abundance of Magnesium] inhibits the reaction [Chlorpyrifos results in decreased calcium-dependent ATPase activity], in Erythrocytes (PMID 29736246)
- Magnesium Chloride inhibits the reaction [N-Methylaspartate affects cellular calcium ion homeostasis], in Neurons (PMID 33713149)
- [Magnesium Chloride results in increased abundance of Magnesium] inhibits the reaction [Chlorpyrifos results in decreased cholinesterase activity], in Plasma (PMID 29736246)
- [Magnesium Chloride results in increased abundance of Magnesium] inhibits the reaction [Chlorpyrifos results in decreased cholinesterase activity], in Erythrocytes (PMID 29736246)
- [Tetradecanoylphorbol Acetate co-treated with Magnesium Chloride] results in increased positive regulation of peptidyl-threonine phosphorylation, in Jurkat Cells (PMID 8662792)
- [Adenosine Triphosphate co-treated with Magnesium Chloride] results in increased protein autophosphorylation, in Cell-Free System (PMID 33617879)
- [[Adenosine Triphosphate co-treated with Magnesium Chloride] results in increased protein autophosphorylation] which results in increased phosphorylation of HCK protein, in Cell-Free System (PMID 33617879)
- [[Adenosine Triphosphate co-treated with Magnesium Chloride] results in increased protein autophosphorylation] which results in increased phosphorylation of SRC protein, in Cell-Free System (PMID 33617879)
- [Magnesium Chloride results in increased abundance of Magnesium] inhibits the reaction [Chlorpyrifos results in decreased P-type sodium:potassium-exchanging transporter activity], in Erythrocytes (PMID 29736246)
